Negative regulation of the G2/M transition of the cell cycle via inhibition of CDK1 (Human).
GO-CAM causal activity model. Organism: Homo sapiens.
Gene products: CDC25A, CDK1, CHEK1, LMNA

Activities in causal order:
1. protein serine/threonine kinase activity, enabled by CHEK1 [direct assay: PMID 9278511]
   input: CDC25A [PMID 9278511]
   part of: mitotic G2/M transition checkpoint [PMID 9278511]
   directly negatively regulates (-) step 2 (CDC25A protein tyrosine phosphatase activity) [direct assay: PMID 9278511]
2. protein tyrosine phosphatase activity, enabled by CDC25A [direct assay: PMID 20360007]
   input: CDK1 [PMID 20360007]
   part of: positive regulation of G2/M transition of mitotic cell cycle [PMID 20360007]
   directly positively regulates (+) step 3 (CDK1 cyclin-dependent protein serine/threonine kinase activity) [direct assay: PMID 20360007]
3. cyclin-dependent protein serine/threonine kinase activity, enabled by CDK1 [direct assay: PMID 2188730]
   input: LMNA [PMID 2188730]
   part of: mitotic nuclear membrane disassembly (part of G2/M transition of mitotic cell cycle) [PMID 2188730]
   directly negatively regulates (-) step 4 (LMNA structural constituent of nuclear lamina) [direct assay: PMID 2188730]
4. structural constituent of nuclear lamina, enabled by LMNA [direct assay: PMID 2188730]
   occurs in: nuclear lamina [PMID 2188730]
   part of: nuclear envelope organization [PMID 2188730]